MNXR183705: reaction in the MetaNetX namespace

Reaction: octadecanoyl-CoA + ACP = a stearoyl-[acp] + CoA
Not balanced or not checked.

The same reaction in each source database:
- ModelSEED rxn40849: CoA + Stearoyl-[acyl-carrier protein] = strcoa + ACP
